iRC1080: Tryptophan metabolism
Organism: Chlamydomonas reinhardtii
1 reaction and 2 genes.

1. L Tryptophanoxygen 2 3 oxidoreductase  decyclizing, EC 1.13.11.52, 1.13.11.11
   O2 + L-Tryptophan → L Formylkynurenine  (cytosol)
   Genes: CRv4_Au5_s17_g7248_t1 or CRv4_Au5_s17_g7318_t1